Reaction: L-leucine + L-proline + L-tryptophan = Tryptophanyl-Prolyl-Leucine + 2 H2O
Mass and charge balanced.
Compounds:
- L-leucine (MNXM1106761; chebi:57427), C6H13NO2, charge 0, SMILES CC(C)C[C@H]([NH3+])C(=O)[O-]
- L-proline (MNXM114; chebi:60039), C5H9NO2, charge 0, SMILES O=C([O-])[C@@H]1CCC[NH2+]1
- L-tryptophan (MNXM741553; chebi:57912), C11H12N2O2, charge 0, SMILES [NH3+][C@@H](CC1=CNC2=C1C=CC=C2)C(=O)[O-]
- Tryptophanyl-Prolyl-Leucine (MNXM744946; biggM:trpproleu), C22H30N4O4, charge 0, SMILES CC(C)C[C@@H](NC(=O)[C@H]1CCCN1C(=O)[C@H](N)CC1=CNC2=C1C=CC=C2)C(=O)O
- H2O (WATER; mnx:WATER), H2O, charge 0, SMILES [H]O[H]

The same reaction in each source database:
- BiGG: L-Leucine + L-Proline + L-Tryptophan = 2 H2O H2O + Tryptophanyl-Prolyl-Leucine

Names: Metabolism (Formation/Degradation) of TrpProLeu

Source identifiers: BiGG TRPPROLEUr
MetaNetX MNXR163087
